MNXR178355: RXN-9809.c

Reaction: 2-trans-indole-3-butyryl-CoA = IBA-CoA
Not balanced or not checked.
EC numbers: 1.3.-.-

The same reaction in each source database:
- ModelSEED rxn28497 (RXN-9809.c): IBA-CoA = 2 H+ + 2-trans-indole-3-butyryl-CoA
